Relations of Homo sapiens PYCR1 in Comparative Toxicogenomics Database, through Pathway Commons
Gene-to-gene relations here were derived automatically, often by joining two papers through a shared chemical. They need not mean that one gene acts on the other.

PYCR1 has its expression controlled by FGF2 [PMID 37664457]; PIK3CA [PMID 20453058].
PYCR1 is affected by 17beta-estradiol [PMID 27514991, 31614463]; Cuprizon [PMID 34122009]; FR900359 [PMID 37730182]; N-methyl-4-phenylpyridinium [PMID 24810058, 28801915]; Resveratrol [PMID 23557933]; acrylamide [PMID 32763439]; all-trans-retinoic acid [PMID 33167477]; aristolochic acid A [PMID 33212167]; benzatropine [PMID 34122009]; benzo[a]pyrene [PMID 27901495, 32717239, 33278487]; bisphenol A [PMID 25047013, 30816183, 32145629, 32528016, 33376534]; cadmium atom [PMID 29741670, 35301059]; cadmium dichloride [PMID 25596134, 25993096]; caffeine [PMID 35688186]; chloroacetaldehyde [PMID 25596134]; cidofovir anhydrous [PMID 25596134]; cisplatin [PMID 25596134]; clodronic acid [PMID 25596134]; clozapine [PMID 34122009]; cobalt dichloride [PMID 19376846, 24386269]; copper(II) sulfate [PMID 19549813]; dexamethasone [PMID 25047013]; dioxygen [PMID 22629407, 25596134]; diuron [PMID 35967413]; ethyl methanesulfonate [PMID 23649840].
PYCR1 is affected by haloperidol [PMID 34122009]; hydrogen peroxide [PMID 21179406]; ifosfamide [PMID 25596134]; ivermectin [PMID 32959892]; methyl methanesulfonate [PMID 23649840]; naphthoquinone [PMID 23811387]; paracetamol [PMID 22230336, 25704631]; sodium arsenite [PMID 34032870]; sunitinib [PMID 31533062]; temozolomide [PMID 31758290]; testosterone [PMID 33359661]; thapsigargin [PMID 22378314]; tunicamycin [PMID 22378314]; urethane [PMID 28818685]; valproic acid [PMID 29154799].